# SP7
Organism: Homo sapiens
Identifier: Q8TDD2
Protein name: Transcription factor Sp7

Regulation collected from pathway and interaction resources:
- AKT1 (RAC-alpha serine/threonine-protein kinase) activates SP7 [SIGNOR; PMID 21619873, 21777568]
- MAPK14 (Mitogen-activated protein kinase 14) activates SP7 [SIGNOR, iPTMnet; PMID 20682789]
- RIOX1 (Ribosomal oxygenase 1) inhibits SP7 [SPIKE; PMID 19927124]
- PBX1 (Pre-B-cell leukemia transcription factor 1) represses transcription of SP7 [ExTRI, GEREDB, Pavlidis2021; PMID 19064610, 21597276]
- RUNX2 (Runt-related transcription factor 2) induces transcription of SP7 [ExTRI, NTNU.Curated, SIGNOR, TFactS, TRRUST, DoRothEA confidence D; PMID 16574347, 18331818]
- DLX5 (Homeobox protein DLX-5) induces transcription of SP7 [Pavlidis2021; PMID 18056716]
- EP300 (Histone acetyltransferase p300) induces transcription of SP7 [Pavlidis2021; PMID 18056716]
- MEF2C (Myocyte-specific enhancer factor 2C) induces transcription of SP7 [Pavlidis2021; PMID 21652706]
- MSX2 (Homeobox protein MSX-2) induces transcription of SP7 [NTNU.Curated; PMID 18703512]
- NFE2L1 (Endoplasmic reticulum membrane sensor NFE2L1) induces transcription of SP7 [ExTRI, GEREDB, NTNU.Curated; PMID 19887580]
- PAX5 (Paired box protein Pax-5) induces transcription of SP7 [ExTRI, NTNU.Curated; PMID 22807088]
- PRRX1 (Paired mesoderm homeobox protein 1) represses transcription of SP7 [ExTRI, GOA, NTNU.Curated; PMID 20683885]
- RUNX3 (Runt-related transcription factor 3) represses transcription of SP7 [ExTRI, NTNU.Curated; PMID 17352693]
- SATB2 (DNA-binding protein SATB2) induces transcription of SP7 [TFactS; PMID 21385070]
- hsa-miR-145 targets the mRNA of SP7 [miRTarBase; PMID 23886710]
- hsa-miR-31 targets the mRNA of SP7 [miRTarBase; PMID 23827457]
- hsa-miR-637 targets the mRNA of SP7 [miRTarBase; PMID 21880893]

Intercellular roles and location: intracellular